Reaction: steroid,reduced-adrenal-ferredoxin:oxygen oxidoreductase (11-hydroxylating)
KEGG reaction R02726

Equation
2 Reduced adrenal ferredoxin + Steroid + Oxygen + 2 H+ <=> 11beta-Hydroxysteroid + 2 Oxidized adrenal ferredoxin + H2O

Compounds
* H2O (C00001, H2O)
* Oxygen (C00007, O2)
* H+ (C00080, H)
* Steroid (C00377)
* Reduced adrenal ferredoxin (C00662)
* Oxidized adrenal ferredoxin (C00667)
* 11beta-Hydroxysteroid (C01058)

Enzymes
* 1.99.1.8 Deleted entry (EC 1.14.15.4)

Comment
* Enzyme

Cross-references
* RHEA: 15632
